Transcription factor: TAF5 (TATA-box binding protein associated factor 5)
Species: Homo sapiens
Database: CollecTRI
Content: signed transcription factor to target gene interactions collected from curated and text-mined resources

Targets with no sign in the literature, counted as activated by default (1):
- CDKN1A (cyclin dependent kinase inhibitor 1A): TRRUST; PMID 17996705
